enviPath rule 4-Amino-1,2,4-triazinone derivative > 1,2,4-Triazione: [#7;AH2][n:1]1[c:4][n:8][n:7][c:6][c:5]1=[O:9]>>[H][n:1]1[c:4][n:8][n:7][c:6][c:5]1=[O:9]

[#7;AH2][n:1]1[c:4][n:8][n:7][c:6][c:5]1=[O:9]
[H][n:1]1[c:4][n:8][n:7][c:6][c:5]1=[O:9]